CPLANE1
Organism: Homo sapiens
Identifier: Q9H799
Protein name: Ciliogenesis and planar polarity effector 1

Regulation collected from pathway and interaction resources:
- FOXP3 (Forkhead box protein P3) regulates transcription of CPLANE1 [HTRIdb; PMID 20554955]
- MYC (Myc proto-oncogene protein) regulates transcription of CPLANE1 [HTRIdb; PMID 18414489]

Intercellular roles and location: intracellular, transmembrane, transmembrane predicted